MNXR169990: reaction in the MetaNetX namespace

Reaction: (3alpha,5alpha,17beta)-3-hydroxy-androstan-17-yl sulfate + NADP(+) = H(+) + 5alpha-dihydrotestosterone sulfate + NADPH
Mass and charge balanced.

The same reaction in each source database:
- Rhea 53136: (3alpha,5alpha,17beta)-3-hydroxy-androstan-17-yl sulfate + NADP(+) = 5alpha-dihydrotestosterone sulfate + NADPH + H(+)
